F8: pathway-derived functional interactions
Reactome functional interaction network. Organism: Homo sapiens.

F8 is acted on by [activation] F5.
F8 is acted on by [catalysis, same complex, same reaction] PROS1.
F8 is acted on by [catalysis] CSNK1D, TPST1, TPST2.
F8 is acted on by [expression control] CEBPB, HLF, NFKB1.
F8 is functionally linked, without direction, to [catalysis, inhibition] F10, F2, PROC.
F8 is functionally linked, without direction, to [same complex, same reaction, shared input] F9.
F8 is functionally linked, without direction, to [same complex, same reaction] TRAPPC2B.
F8 is functionally linked, without direction, to [same complex, shared input] GOLGA2, GORASP1, LMAN1, MCFD2, RAB1A, SAR1B, SEC13, SEC16A, SEC16B, SEC22B, SEC23A, SEC23IP, SEC24A, SEC24B, SEC24C, SEC24D, SEC31A, TFG, TRAPPC1, TRAPPC10, TRAPPC2L, TRAPPC3, TRAPPC4, TRAPPC5, TRAPPC6A, TRAPPC6B, TRAPPC9, USO1, VWF.
F8 is functionally linked, without direction, to [shared input] BET1, GOSR2, SCFD1, STX5.
F8 is inhibited by (-) [inhibition] SERPINA5, SERPINC1, SERPIND1, SERPINE2.